Curated chemical-gene interactions, Comparative Toxicogenomics Database (part 2 of 7)
Organism: Mus musculus

- [the compound results in increased abundance of N-(1,3-dimethylbutyl)-N'-phenyl-p-phenylenediamine quinone] which results in increased expression of CD320 mRNA (PMID 38574660)
- [the compound results in increased abundance of N-(1,3-dimethylbutyl)-N'-phenyl-p-phenylenediamine quinone] which results in increased expression of CD3D mRNA (PMID 38574660)
- [the compound results in increased abundance of N-(1,3-dimethylbutyl)-N'-phenyl-p-phenylenediamine quinone] which results in increased expression of CDC34 mRNA (PMID 38574660)
- [the compound results in increased abundance of N-(1,3-dimethylbutyl)-N'-phenyl-p-phenylenediamine quinone] which results in decreased expression of CDC40 mRNA (PMID 38574660)
- [the compound results in increased abundance of N-(1,3-dimethylbutyl)-N'-phenyl-p-phenylenediamine quinone] which results in decreased expression of CDC42 mRNA (PMID 38574660)
- [the compound results in increased abundance of N-(1,3-dimethylbutyl)-N'-phenyl-p-phenylenediamine quinone] which results in decreased expression of CDC42SE2 mRNA (PMID 38574660)
- [the compound results in increased abundance of N-(1,3-dimethylbutyl)-N'-phenyl-p-phenylenediamine quinone] which results in decreased expression of CDCA7 mRNA (PMID 38574660)
- [the compound results in increased abundance of N-(1,3-dimethylbutyl)-N'-phenyl-p-phenylenediamine quinone] which results in decreased expression of CDH5 mRNA (PMID 38574660)
- [the compound results in increased abundance of N-(1,3-dimethylbutyl)-N'-phenyl-p-phenylenediamine quinone] which results in increased expression of CDHR4 mRNA (PMID 38574660)
- [the compound results in increased abundance of N-(1,3-dimethylbutyl)-N'-phenyl-p-phenylenediamine quinone] which results in increased expression of CDK16 mRNA (PMID 38574660)
- [the compound results in increased abundance of N-(1,3-dimethylbutyl)-N'-phenyl-p-phenylenediamine quinone] which results in increased expression of CDK20 mRNA (PMID 38574660)
- [the compound results in increased abundance of N-(1,3-dimethylbutyl)-N'-phenyl-p-phenylenediamine quinone] which results in decreased expression of CDX1 mRNA (PMID 38574660)
- [the compound results in increased abundance of N-(1,3-dimethylbutyl)-N'-phenyl-p-phenylenediamine quinone] which results in increased expression of CEBPB mRNA (PMID 38574660)
- [the compound results in increased abundance of N-(1,3-dimethylbutyl)-N'-phenyl-p-phenylenediamine quinone] which results in decreased expression of CELF2 mRNA (PMID 38574660)
- [the compound results in increased abundance of N-(1,3-dimethylbutyl)-N'-phenyl-p-phenylenediamine quinone] which results in increased expression of CELF5 mRNA (PMID 38574660)
- [the compound results in increased abundance of N-(1,3-dimethylbutyl)-N'-phenyl-p-phenylenediamine quinone] which results in increased expression of CENPV mRNA (PMID 38574660)
- [the compound results in increased abundance of N-(1,3-dimethylbutyl)-N'-phenyl-p-phenylenediamine quinone] which results in increased expression of CEP131 mRNA (PMID 38574660)
- [the compound results in increased abundance of N-(1,3-dimethylbutyl)-N'-phenyl-p-phenylenediamine quinone] which results in decreased expression of CERS2 mRNA (PMID 38574660)
- [the compound results in increased abundance of N-(1,3-dimethylbutyl)-N'-phenyl-p-phenylenediamine quinone] which results in decreased expression of CERS2 protein (PMID 38574660)
- [the compound results in increased abundance of N-(1,3-dimethylbutyl)-N'-phenyl-p-phenylenediamine quinone] which results in increased expression of CFAP73 mRNA (PMID 38574660)
- [the compound results in increased abundance of N-(1,3-dimethylbutyl)-N'-phenyl-p-phenylenediamine quinone] which results in decreased expression of CFLAR mRNA (PMID 38574660)
- [the compound results in increased abundance of N-(1,3-dimethylbutyl)-N'-phenyl-p-phenylenediamine quinone] which results in decreased expression of CHD6 mRNA (PMID 38574660)
- [the compound results in increased abundance of N-(1,3-dimethylbutyl)-N'-phenyl-p-phenylenediamine quinone] which results in increased expression of CHGB mRNA (PMID 38574660)
- [the compound results in increased abundance of N-(1,3-dimethylbutyl)-N'-phenyl-p-phenylenediamine quinone] which results in increased expression of CHI3L1 mRNA (PMID 38574660)
- [the compound results in increased abundance of N-(1,3-dimethylbutyl)-N'-phenyl-p-phenylenediamine quinone] which results in decreased expression of CHRNA5 mRNA (PMID 38574660)
- [the compound results in increased abundance of N-(1,3-dimethylbutyl)-N'-phenyl-p-phenylenediamine quinone] which results in decreased expression of CHUK mRNA (PMID 38574660)
- [the compound results in increased abundance of N-(1,3-dimethylbutyl)-N'-phenyl-p-phenylenediamine quinone] which results in increased expression of CIMIP3 mRNA (PMID 38574660)
- [the compound results in increased abundance of N-(1,3-dimethylbutyl)-N'-phenyl-p-phenylenediamine quinone] which results in increased expression of CIZ1 mRNA (PMID 38574660)
- [the compound results in increased abundance of N-(1,3-dimethylbutyl)-N'-phenyl-p-phenylenediamine quinone] which results in increased expression of CKM mRNA (PMID 38574660)
- [the compound results in increased abundance of N-(1,3-dimethylbutyl)-N'-phenyl-p-phenylenediamine quinone] which results in decreased expression of CLCN5 mRNA (PMID 38574660)
- [the compound results in increased abundance of N-(1,3-dimethylbutyl)-N'-phenyl-p-phenylenediamine quinone] which results in increased expression of CLDN3 mRNA (PMID 38574660)
- [the compound results in increased abundance of N-(1,3-dimethylbutyl)-N'-phenyl-p-phenylenediamine quinone] which results in decreased expression of CLEC12A mRNA (PMID 38574660)
- [the compound results in increased abundance of N-(1,3-dimethylbutyl)-N'-phenyl-p-phenylenediamine quinone] which results in decreased expression of CLEC12B mRNA (PMID 38574660)
- [the compound results in increased abundance of N-(1,3-dimethylbutyl)-N'-phenyl-p-phenylenediamine quinone] which results in decreased expression of CLK1 mRNA (PMID 38574660)
- [the compound results in increased abundance of N-(1,3-dimethylbutyl)-N'-phenyl-p-phenylenediamine quinone] which results in decreased expression of CLOCK mRNA (PMID 38574660)
- [the compound results in increased abundance of N-(1,3-dimethylbutyl)-N'-phenyl-p-phenylenediamine quinone] which results in decreased expression of CNEP1R1 mRNA (PMID 38574660)
- [the compound results in increased abundance of N-(1,3-dimethylbutyl)-N'-phenyl-p-phenylenediamine quinone] which results in decreased expression of CNTNAP4 mRNA (PMID 38574660)
- [the compound results in increased abundance of N-(1,3-dimethylbutyl)-N'-phenyl-p-phenylenediamine quinone] which results in decreased expression of COBLL1 mRNA (PMID 38574660)
- [the compound results in increased abundance of N-(1,3-dimethylbutyl)-N'-phenyl-p-phenylenediamine quinone] which results in increased expression of COL20A1 mRNA (PMID 38574660)
- [the compound results in increased abundance of N-(1,3-dimethylbutyl)-N'-phenyl-p-phenylenediamine quinone] which results in increased expression of COL2A1 mRNA (PMID 38574660)
- [the compound results in increased abundance of N-(1,3-dimethylbutyl)-N'-phenyl-p-phenylenediamine quinone] which results in increased expression of COL6A2 mRNA (PMID 38574660)
- [the compound results in increased abundance of N-(1,3-dimethylbutyl)-N'-phenyl-p-phenylenediamine quinone] which results in increased expression of COMP mRNA (PMID 38574660)
- [the compound results in increased abundance of N-(1,3-dimethylbutyl)-N'-phenyl-p-phenylenediamine quinone] which results in increased expression of COQ4 mRNA (PMID 38574660)
- [the compound results in increased abundance of N-(1,3-dimethylbutyl)-N'-phenyl-p-phenylenediamine quinone] which results in decreased expression of COQ8A mRNA (PMID 38574660)
- [the compound results in increased abundance of N-(1,3-dimethylbutyl)-N'-phenyl-p-phenylenediamine quinone] which results in decreased expression of CORIN mRNA (PMID 38574660)
- [the compound results in increased abundance of N-(1,3-dimethylbutyl)-N'-phenyl-p-phenylenediamine quinone] which results in decreased expression of COX1 mRNA (PMID 38574660)
- [the compound results in increased abundance of N-(1,3-dimethylbutyl)-N'-phenyl-p-phenylenediamine quinone] which results in decreased expression of COX2 mRNA (PMID 38574660)
- [the compound results in increased abundance of N-(1,3-dimethylbutyl)-N'-phenyl-p-phenylenediamine quinone] which results in decreased expression of COX3 mRNA (PMID 38574660)
- [the compound results in increased abundance of N-(1,3-dimethylbutyl)-N'-phenyl-p-phenylenediamine quinone] which results in increased expression of COX6B2 mRNA (PMID 38574660)
- [the compound results in increased abundance of N-(1,3-dimethylbutyl)-N'-phenyl-p-phenylenediamine quinone] which results in decreased expression of CPE mRNA (PMID 38574660)
- [the compound results in increased abundance of N-(1,3-dimethylbutyl)-N'-phenyl-p-phenylenediamine quinone] which results in decreased expression of CPEB1 mRNA (PMID 38574660)
- [the compound results in increased abundance of N-(1,3-dimethylbutyl)-N'-phenyl-p-phenylenediamine quinone] which results in decreased expression of CPNE3 mRNA (PMID 38574660)
- [the compound results in increased abundance of N-(1,3-dimethylbutyl)-N'-phenyl-p-phenylenediamine quinone] which results in decreased expression of CPSF6 mRNA (PMID 38574660)
- [the compound results in increased abundance of N-(1,3-dimethylbutyl)-N'-phenyl-p-phenylenediamine quinone] which results in decreased expression of CR2 mRNA (PMID 38574660)
- [the compound results in increased abundance of N-(1,3-dimethylbutyl)-N'-phenyl-p-phenylenediamine quinone] which results in decreased expression of CREG1 mRNA (PMID 38574660)
- [the compound results in increased abundance of N-(1,3-dimethylbutyl)-N'-phenyl-p-phenylenediamine quinone] which results in increased expression of CRIP2 mRNA (PMID 38574660)
- [the compound results in increased abundance of N-(1,3-dimethylbutyl)-N'-phenyl-p-phenylenediamine quinone] which results in decreased expression of CSNK2A1 mRNA (PMID 38574660)
- [the compound results in increased abundance of N-(1,3-dimethylbutyl)-N'-phenyl-p-phenylenediamine quinone] which results in increased expression of CSNK2B mRNA (PMID 38574660)
- [the compound results in increased abundance of N-(1,3-dimethylbutyl)-N'-phenyl-p-phenylenediamine quinone] which results in increased expression of CSRNP2 mRNA (PMID 38574660)
- [the compound results in increased abundance of N-(1,3-dimethylbutyl)-N'-phenyl-p-phenylenediamine quinone] which results in decreased expression of CST9 mRNA (PMID 38574660)
- [the compound results in increased abundance of N-(1,3-dimethylbutyl)-N'-phenyl-p-phenylenediamine quinone] which results in increased expression of CSTL1 mRNA (PMID 38574660)
- [the compound results in increased abundance of N-(1,3-dimethylbutyl)-N'-phenyl-p-phenylenediamine quinone] which results in increased expression of CTAG2 mRNA (PMID 38574660)
- [the compound results in increased abundance of N-(1,3-dimethylbutyl)-N'-phenyl-p-phenylenediamine quinone] which results in decreased expression of CTDSP1 mRNA (PMID 38574660)
- [the compound results in increased abundance of N-(1,3-dimethylbutyl)-N'-phenyl-p-phenylenediamine quinone] which results in decreased expression of CTNNAL1 mRNA (PMID 38574660)
- [the compound results in increased abundance of N-(1,3-dimethylbutyl)-N'-phenyl-p-phenylenediamine quinone] which results in decreased expression of CTPS mRNA (PMID 38574660)
- [the compound results in increased abundance of N-(1,3-dimethylbutyl)-N'-phenyl-p-phenylenediamine quinone] which results in decreased expression of CTSB mRNA (PMID 38574660)
- [the compound results in increased abundance of N-(1,3-dimethylbutyl)-N'-phenyl-p-phenylenediamine quinone] which results in decreased expression of CTSC mRNA (PMID 38574660)
- [the compound results in increased abundance of N-(1,3-dimethylbutyl)-N'-phenyl-p-phenylenediamine quinone] which results in decreased expression of CTSL mRNA (PMID 38574660)
- [the compound results in increased abundance of N-(1,3-dimethylbutyl)-N'-phenyl-p-phenylenediamine quinone] which results in decreased expression of CUL2 mRNA (PMID 38574660)
- [the compound results in increased abundance of N-(1,3-dimethylbutyl)-N'-phenyl-p-phenylenediamine quinone] which results in decreased expression of CWC22 mRNA (PMID 38574660)
- [the compound results in increased abundance of N-(1,3-dimethylbutyl)-N'-phenyl-p-phenylenediamine quinone] which results in decreased expression of CYB5R1 mRNA (PMID 38574660)
- [the compound results in increased abundance of N-(1,3-dimethylbutyl)-N'-phenyl-p-phenylenediamine quinone] which results in decreased expression of CYP11A1 protein (PMID 38574660)
- [the compound results in increased abundance of N-(1,3-dimethylbutyl)-N'-phenyl-p-phenylenediamine quinone] which results in increased expression of CYP4F41-PS mRNA (PMID 38574660)
- [the compound results in increased abundance of N-(1,3-dimethylbutyl)-N'-phenyl-p-phenylenediamine quinone] which results in decreased expression of CYP7A1 mRNA (PMID 38574660)
- [the compound results in increased abundance of N-(1,3-dimethylbutyl)-N'-phenyl-p-phenylenediamine quinone] which results in increased expression of CYPT1 mRNA (PMID 38574660)
- [the compound results in increased abundance of N-(1,3-dimethylbutyl)-N'-phenyl-p-phenylenediamine quinone] which results in increased expression of CYPT3 mRNA (PMID 38574660)
- [the compound results in increased abundance of N-(1,3-dimethylbutyl)-N'-phenyl-p-phenylenediamine quinone] which results in increased expression of CYSTM1 mRNA (PMID 38574660)
- [the compound results in increased abundance of N-(1,3-dimethylbutyl)-N'-phenyl-p-phenylenediamine quinone] which results in decreased expression of CYTB mRNA (PMID 38574660)
- [the compound results in increased abundance of N-(1,3-dimethylbutyl)-N'-phenyl-p-phenylenediamine quinone] which results in decreased expression of CZIB mRNA (PMID 38574660)
- [the compound results in increased abundance of N-(1,3-dimethylbutyl)-N'-phenyl-p-phenylenediamine quinone] which results in decreased expression of DAB2 mRNA (PMID 38574660)
- [the compound results in increased abundance of N-(1,3-dimethylbutyl)-N'-phenyl-p-phenylenediamine quinone] which results in increased expression of DACT2 mRNA (PMID 38574660)
- [the compound results in increased abundance of N-(1,3-dimethylbutyl)-N'-phenyl-p-phenylenediamine quinone] which results in increased expression of DAD1 mRNA (PMID 38574660)
- [the compound results in increased abundance of N-(1,3-dimethylbutyl)-N'-phenyl-p-phenylenediamine quinone] which results in increased expression of DAND5 mRNA (PMID 38574660)
- [the compound results in increased abundance of N-(1,3-dimethylbutyl)-N'-phenyl-p-phenylenediamine quinone] which results in increased expression of DBN1 mRNA (PMID 38574660)
- [the compound results in increased abundance of N-(1,3-dimethylbutyl)-N'-phenyl-p-phenylenediamine quinone] which results in decreased expression of DBT mRNA (PMID 38574660)
- [the compound results in increased abundance of N-(1,3-dimethylbutyl)-N'-phenyl-p-phenylenediamine quinone] which results in decreased expression of DCLRE1C mRNA (PMID 38574660)
- [the compound results in increased abundance of N-(1,3-dimethylbutyl)-N'-phenyl-p-phenylenediamine quinone] which results in decreased expression of DCP2 mRNA (PMID 38574660)
- [the compound results in increased abundance of N-(1,3-dimethylbutyl)-N'-phenyl-p-phenylenediamine quinone] which results in decreased expression of DCUN1D2 mRNA (PMID 38574660)
- [the compound results in increased abundance of N-(1,3-dimethylbutyl)-N'-phenyl-p-phenylenediamine quinone] which results in increased expression of DDA1 mRNA (PMID 38574660)
- [the compound results in increased abundance of N-(1,3-dimethylbutyl)-N'-phenyl-p-phenylenediamine quinone] which results in decreased expression of DDB2 mRNA (PMID 38574660)
- [the compound results in increased abundance of N-(1,3-dimethylbutyl)-N'-phenyl-p-phenylenediamine quinone] which results in increased expression of DDIT3 mRNA (PMID 38574660)
- [the compound results in increased abundance of N-(1,3-dimethylbutyl)-N'-phenyl-p-phenylenediamine quinone] which results in decreased expression of DDX10 mRNA (PMID 38574660)
- [the compound results in increased abundance of N-(1,3-dimethylbutyl)-N'-phenyl-p-phenylenediamine quinone] which results in decreased expression of DDX3X mRNA (PMID 38574660)
- [the compound results in increased abundance of N-(1,3-dimethylbutyl)-N'-phenyl-p-phenylenediamine quinone] which results in decreased expression of DDX3Y mRNA (PMID 38574660)
- [the compound results in increased abundance of N-(1,3-dimethylbutyl)-N'-phenyl-p-phenylenediamine quinone] which results in increased expression of DDX49 mRNA (PMID 38574660)
- [the compound results in increased abundance of N-(1,3-dimethylbutyl)-N'-phenyl-p-phenylenediamine quinone] which results in decreased expression of DENND6A mRNA (PMID 38574660)
- [the compound results in increased abundance of N-(1,3-dimethylbutyl)-N'-phenyl-p-phenylenediamine quinone] which results in increased expression of DHRS4 mRNA (PMID 38574660)
- [the compound results in increased abundance of N-(1,3-dimethylbutyl)-N'-phenyl-p-phenylenediamine quinone] which results in decreased expression of DIAPH2 mRNA (PMID 38574660)
- [the compound results in increased abundance of N-(1,3-dimethylbutyl)-N'-phenyl-p-phenylenediamine quinone] which results in decreased expression of DICER1 mRNA (PMID 38574660)
- [the compound results in increased abundance of N-(1,3-dimethylbutyl)-N'-phenyl-p-phenylenediamine quinone] which results in decreased expression of DIS3 mRNA (PMID 38574660)
- [the compound results in increased abundance of N-(1,3-dimethylbutyl)-N'-phenyl-p-phenylenediamine quinone] which results in increased expression of DLGAP3 mRNA (PMID 38574660)
- [the compound results in increased abundance of N-(1,3-dimethylbutyl)-N'-phenyl-p-phenylenediamine quinone] which results in decreased expression of DLX1AS mRNA (PMID 38574660)
- [the compound results in increased abundance of N-(1,3-dimethylbutyl)-N'-phenyl-p-phenylenediamine quinone] which results in decreased expression of DMRT1 mRNA (PMID 38574660)
- [the compound results in increased abundance of N-(1,3-dimethylbutyl)-N'-phenyl-p-phenylenediamine quinone] which results in decreased expression of DMRTA1 mRNA (PMID 38574660)
- [the compound results in increased abundance of N-(1,3-dimethylbutyl)-N'-phenyl-p-phenylenediamine quinone] which results in increased expression of DMRTB1 mRNA (PMID 38574660)
- [the compound results in increased abundance of N-(1,3-dimethylbutyl)-N'-phenyl-p-phenylenediamine quinone] which results in decreased expression of DMXL1 mRNA (PMID 38574660)
- [the compound results in increased abundance of N-(1,3-dimethylbutyl)-N'-phenyl-p-phenylenediamine quinone] which results in increased expression of DNAI2 mRNA (PMID 38574660)
- [the compound results in increased abundance of N-(1,3-dimethylbutyl)-N'-phenyl-p-phenylenediamine quinone] which results in increased expression of DNAJB2 mRNA (PMID 38574660)
- [the compound results in increased abundance of N-(1,3-dimethylbutyl)-N'-phenyl-p-phenylenediamine quinone] which results in increased expression of DNAJB3 mRNA (PMID 38574660)
- [the compound results in increased abundance of N-(1,3-dimethylbutyl)-N'-phenyl-p-phenylenediamine quinone] which results in increased expression of DNAJC4 mRNA (PMID 38574660)
- [the compound results in increased abundance of N-(1,3-dimethylbutyl)-N'-phenyl-p-phenylenediamine quinone] which results in increased expression of DNAL4 mRNA (PMID 38574660)
- [the compound results in increased abundance of N-(1,3-dimethylbutyl)-N'-phenyl-p-phenylenediamine quinone] which results in increased expression of DNALI1 mRNA (PMID 38574660)
- [the compound results in increased abundance of N-(1,3-dimethylbutyl)-N'-phenyl-p-phenylenediamine quinone] which results in decreased expression of DNM1L mRNA (PMID 38574660)
- [the compound results in increased abundance of N-(1,3-dimethylbutyl)-N'-phenyl-p-phenylenediamine quinone] which results in decreased expression of DNMT3C mRNA (PMID 38574660)
- [the compound results in increased abundance of N-(1,3-dimethylbutyl)-N'-phenyl-p-phenylenediamine quinone] which results in increased expression of DNPH1 mRNA (PMID 38574660)
- [the compound results in increased abundance of N-(1,3-dimethylbutyl)-N'-phenyl-p-phenylenediamine quinone] which results in decreased expression of DOP1A mRNA (PMID 38574660)
- [the compound results in increased abundance of N-(1,3-dimethylbutyl)-N'-phenyl-p-phenylenediamine quinone] which results in decreased expression of DRAXIN mRNA (PMID 38574660)
- [the compound results in increased abundance of N-(1,3-dimethylbutyl)-N'-phenyl-p-phenylenediamine quinone] which results in decreased expression of DSTN mRNA (PMID 38574660)
- [the compound results in increased abundance of N-(1,3-dimethylbutyl)-N'-phenyl-p-phenylenediamine quinone] which results in increased expression of DYNLT1A mRNA (PMID 38574660)
- [the compound results in increased abundance of N-(1,3-dimethylbutyl)-N'-phenyl-p-phenylenediamine quinone] which results in increased expression of DYNLT1B mRNA (PMID 38574660)
- [the compound results in increased abundance of N-(1,3-dimethylbutyl)-N'-phenyl-p-phenylenediamine quinone] which results in increased expression of DYRK1B mRNA (PMID 38574660)
- [the compound results in increased abundance of N-(1,3-dimethylbutyl)-N'-phenyl-p-phenylenediamine quinone] which results in decreased expression of ECI2 mRNA (PMID 38574660)
- [the compound results in increased abundance of N-(1,3-dimethylbutyl)-N'-phenyl-p-phenylenediamine quinone] which results in decreased expression of EDRF1 mRNA (PMID 38574660)
- [the compound results in increased abundance of N-(1,3-dimethylbutyl)-N'-phenyl-p-phenylenediamine quinone] which results in increased expression of EFCAB15 mRNA (PMID 38574660)
- [the compound results in increased abundance of N-(1,3-dimethylbutyl)-N'-phenyl-p-phenylenediamine quinone] which results in increased expression of EGFL7 mRNA (PMID 38574660)
- [the compound results in increased abundance of N-(1,3-dimethylbutyl)-N'-phenyl-p-phenylenediamine quinone] which results in increased expression of EGFLAM mRNA (PMID 38574660)
- [the compound results in increased abundance of N-(1,3-dimethylbutyl)-N'-phenyl-p-phenylenediamine quinone] which results in increased expression of EGLN2 mRNA (PMID 38574660)
- [the compound results in increased abundance of N-(1,3-dimethylbutyl)-N'-phenyl-p-phenylenediamine quinone] which results in increased expression of EHBP1L1 mRNA (PMID 38574660)
- [the compound results in increased abundance of N-(1,3-dimethylbutyl)-N'-phenyl-p-phenylenediamine quinone] which results in increased expression of EHD1 mRNA (PMID 38574660)
- [the compound results in increased abundance of N-(1,3-dimethylbutyl)-N'-phenyl-p-phenylenediamine quinone] which results in decreased expression of EHMT1 mRNA (PMID 38574660)
- [the compound results in increased abundance of N-(1,3-dimethylbutyl)-N'-phenyl-p-phenylenediamine quinone] which results in increased expression of EHMT2 mRNA (PMID 38574660)
- [the compound results in increased abundance of N-(1,3-dimethylbutyl)-N'-phenyl-p-phenylenediamine quinone] which results in decreased expression of EID1 mRNA (PMID 38574660)
- [the compound results in increased abundance of N-(1,3-dimethylbutyl)-N'-phenyl-p-phenylenediamine quinone] which results in increased expression of EIF3K mRNA (PMID 38574660)
- [the compound results in increased abundance of N-(1,3-dimethylbutyl)-N'-phenyl-p-phenylenediamine quinone] which results in decreased expression of ELF1 mRNA (PMID 38574660)
- [the compound results in increased abundance of N-(1,3-dimethylbutyl)-N'-phenyl-p-phenylenediamine quinone] which results in increased expression of ELN mRNA (PMID 38574660)
- [the compound results in increased abundance of N-(1,3-dimethylbutyl)-N'-phenyl-p-phenylenediamine quinone] which results in increased expression of EMILIN2 mRNA (PMID 38574660)
- [the compound results in increased abundance of N-(1,3-dimethylbutyl)-N'-phenyl-p-phenylenediamine quinone] which results in decreased expression of ENPP5 mRNA (PMID 38574660)
- [the compound results in increased abundance of N-(1,3-dimethylbutyl)-N'-phenyl-p-phenylenediamine quinone] which results in increased expression of EPHA10 mRNA (PMID 38574660)
- [the compound results in increased abundance of N-(1,3-dimethylbutyl)-N'-phenyl-p-phenylenediamine quinone] which results in decreased expression of EPHA8 mRNA (PMID 38574660)
- [the compound results in increased abundance of N-(1,3-dimethylbutyl)-N'-phenyl-p-phenylenediamine quinone] which results in decreased expression of EPM2AIP1 mRNA (PMID 38574660)
- [the compound results in increased abundance of N-(1,3-dimethylbutyl)-N'-phenyl-p-phenylenediamine quinone] which results in decreased expression of EPPIN mRNA (PMID 38574660)
- [the compound results in increased abundance of N-(1,3-dimethylbutyl)-N'-phenyl-p-phenylenediamine quinone] which results in decreased expression of ERAP1 mRNA (PMID 38574660)
- [the compound results in increased abundance of N-(1,3-dimethylbutyl)-N'-phenyl-p-phenylenediamine quinone] which results in decreased expression of ERBIN mRNA (PMID 38574660)
- [the compound results in increased abundance of N-(1,3-dimethylbutyl)-N'-phenyl-p-phenylenediamine quinone] which results in decreased expression of ERCC6 mRNA (PMID 38574660)
- [the compound results in increased abundance of N-(1,3-dimethylbutyl)-N'-phenyl-p-phenylenediamine quinone] which results in decreased expression of ERN1 mRNA (PMID 38574660)
- [the compound results in increased abundance of N-(1,3-dimethylbutyl)-N'-phenyl-p-phenylenediamine quinone] which results in decreased expression of ERO1L mRNA (PMID 38574660)
- [the compound results in increased abundance of N-(1,3-dimethylbutyl)-N'-phenyl-p-phenylenediamine quinone] which results in decreased expression of ESCO2 mRNA (PMID 38574660)
- [the compound results in increased abundance of N-(1,3-dimethylbutyl)-N'-phenyl-p-phenylenediamine quinone] which results in decreased expression of ESD mRNA (PMID 38574660)
- [the compound results in increased abundance of N-(1,3-dimethylbutyl)-N'-phenyl-p-phenylenediamine quinone] which results in increased expression of ESRRA mRNA (PMID 38574660)
- [the compound results in increased abundance of N-(1,3-dimethylbutyl)-N'-phenyl-p-phenylenediamine quinone] which results in decreased expression of ETL4 mRNA (PMID 38574660)
- [the compound results in increased abundance of N-(1,3-dimethylbutyl)-N'-phenyl-p-phenylenediamine quinone] which results in decreased expression of EVI5 mRNA (PMID 38574660)
- [the compound results in increased abundance of N-(1,3-dimethylbutyl)-N'-phenyl-p-phenylenediamine quinone] which results in decreased expression of EXOC1 mRNA (PMID 38574660)
- [the compound results in increased abundance of N-(1,3-dimethylbutyl)-N'-phenyl-p-phenylenediamine quinone] which results in decreased expression of EXOC3L4 mRNA (PMID 38574660)
- [the compound results in increased abundance of N-(1,3-dimethylbutyl)-N'-phenyl-p-phenylenediamine quinone] which results in decreased expression of EXOC4 mRNA (PMID 38574660)

Compound: N-(1,3-dimethylbutyl)-N'-phenyl-1,4-phenylenediamine (MeSH C016096)
